YDL218W (SGD:S000002377)
Organism: Saccharomyces cerevisiae S288C
Type: Gene Ontology causal activity model

Annotated activities:
- YDL218W has no recorded biological process [no data found: GO_REF:0000015]
- YDL218W has no recorded molecular function [no data found: GO_REF:0000015]
Other statements:
- YDL218W (located in cytoplasm) [high throughput direct assay: PMID 11914276]